Organism: Mycobacterium marinum M
Source: RegPrecise 3
Regulator type: RNA regulatory element
Size: 1 genes in 1 operons
Method: comparative genomics reconstruction; positions are relative to the first gene's start codon

Regulated operons:
- COG2119. Element: CTGTTAGCGAAGGGG... at -150 (score 64). Genes: COG2119 (MMAR_5398): Possible transmambrane protein.

Regulon: yybP-ykoY regulon
Regulator family: RF00080
Regulog: yybP-ykoY - Mycobacteriaceae
